Caption: Pathway analysis of MBI600-tomato interactions. Log2 fold changes of gene expression level mapped onto several KEGG pathways– by R package “Pathview”. Data included the qPCR estimates of all genes that were analyzed at 15 days-old tomato seedlings tissue (see Fig. and Fig. ). Target genes are described as boxes that have been divided into three sections and colored according to time points 2, 6 and 24 hpa and Log2FC scale respectively. Each gene consists of two boxes, the upper one refers to flg22 treatment while the lower to MBI600 CFCF treatment. The full names of genes are listed in Supplementary Table .
Paper: Bacillus amyloliquefaciens MBI600 differentially induces tomato defense signaling pathways depending on plant part and dose of application. Anastasia Dimopoulou, et al. Sci Rep. 2019;9:19120. PMC6910970, F5
Pathway figure: Pathway analysis of MBI600-tomato interactions
